Data on one enzyme class from the literature (BRENDA)
Reaction: dimethylallyl diphosphate + brevianamide F = diphosphate + deoxybrevianamide E
Natural substrates and products in Aspergillus versicolor: dimethylallyl diphosphate + brevianamide F -> diphosphate + deoxybrevianamide E [Yin 2013]
Substrates and products in Aspergillus versicolor: dimethylallyl diphosphate + brevianamide F -> diphosphate + deoxybrevianamide E (the enzyme accepts a broad range of tryptophan-containing cyclic dipeptides, no activity with farnesyl diphosphate and geranyl diphosphate) [Yin 2013]; dimethylallyl diphosphate + brevianamide F -> diphosphate + deoxybrevianamide E (i.e. cyclo-L-Trp-L-Pro) [Yin 2013]; dimethylallyl diphosphate + cyclo-D-Trp-D-Ala -> diphosphate + [Yin 2013]; dimethylallyl diphosphate + cyclo-D-Trp-D-Ala -> diphosphate + ? [Yin 2013]; dimethylallyl diphosphate + cyclo-D-Trp-D-Pro -> diphosphate + cyclo-[2-(2-methylbut-3-en-2-yl)-D-Trp]-D-Pro [Yin 2013]; dimethylallyl diphosphate + cyclo-D-Trp-L-Ala -> diphosphate + cyclo-[2-(2-methylbut-3-en-2-yl)-D-Trp]-L-Ala [Yin 2013]; dimethylallyl diphosphate + cyclo-D-Trp-L-Pro -> diphosphate + cyclo-[2-(2-methylbut-3-en-2-yl)-D-Trp]-L-Pro [Yin 2013]; dimethylallyl diphosphate + cyclo-L-Trp-D-Ala -> diphosphate + cyclo-[2-(2-methylbut-3-en-2-yl)-L-Trp]-D-Ala [Yin 2013]; dimethylallyl diphosphate + cyclo-L-Trp-D-Pro -> diphosphate + cyclo-[2-(2-methylbut-3-en-2-yl)-L-Trp]-D-Pro [Yin 2013]; dimethylallyl diphosphate + cyclo-L-Trp-Gly -> diphosphate + cyclo-[2-(2-methylbut-3-en-2-yl)-L-Trp]-Gly [Yin 2013]; dimethylallyl diphosphate + cyclo-L-Trp-L-Ala -> diphosphate + cyclo-[2-(2-methylbut-3-en-2-yl)-L-Trp]-L-Ala [Yin 2013]; dimethylallyl diphosphate + cyclo-L-Trp-L-Ala -> diphosphate + ? [Yin 2013]; dimethylallyl diphosphate + cyclo-L-Trp-L-Leu -> diphosphate + cyclo-[2-(2-methylbut-3-en-2-yl)-L-Trp]-L-Leu [Yin 2013]; dimethylallyl diphosphate + cyclo-L-Trp-L-Phe -> diphosphate + [Yin 2013]; dimethylallyl diphosphate + cyclo-L-Trp-L-Phe -> diphosphate + ? [Yin 2013]; dimethylallyl diphosphate + cyclo-L-Trp-L-Tyr -> diphosphate + cyclo-[2-(2-methylbut-3-en-2-yl)-L-Trp]-L-Tyr [Yin 2013]; enzyme shows high flexibility towards its aromatic substrates and accepts all of the 14 tested tryptophan-containing cyclic dipeptides. The enzyme catalyzes the highly regiospecific reverse prenylation at C2 of the indole nucleus [Yin 2013]
KM in Aspergillus versicolor: 0.032 mM for brevianamide F (pH 7.5, 37°C) [Yin 2013]; 0.032 mM for brevianamide F (37°C, pH 7.5) [Yin 2013]; 0.082 mM for cyclo-L-Trp-D-Pro (pH 7.5, 37°C) [Yin 2013]; 0.082 mM for cyclo-L-Trp-D-Pro (37°C, pH 7.5) [Yin 2013]; 0.094 mM for cyclo-L-Trp-L-Phe (pH 7.5, 37°C) [Yin 2013]; 0.094 mM for cyclo-L-Trp-L-Phe (37°C, pH 7.5) [Yin 2013]; 0.098 mM for dimethylallyl diphosphate (pH 7.5, 37°C) [Yin 2013]; 0.098 mM for dimethylallyl diphosphate (37°C, pH 7.5) [Yin 2013]; 0.106 mM for cyclo-L-Trp-L-Leu (pH 7.5, 37°C) [Yin 2013]; 0.106 mM for cyclo-L-Trp-L-Leu (37°C, pH 7.5) [Yin 2013]; 0.139 mM for cyclo-D-Trp-L-Ala (pH 7.5, 37°C) [Yin 2013]; 0.214 mM for cyclo-L-Trp-L-Tyr (pH 7.5, 37°C) [Yin 2013]; 0.214 mM for cyclo-L-Trp-L-Tyr (37°C, pH 7.5) [Yin 2013]; 0.709 mM for cyclo-D-Trp-D-Pro (pH 7.5, 37°C) [Yin 2013]; 0.709 mM for cyclo-D-Trp-D-Pro (37°C, pH 7.5) [Yin 2013]; 0.793 mM for cyclo-L-Trp-D-Ala (pH 7.5, 37°C) [Yin 2013]; 0.793 mM for cyclo-L-Trp-D-Ala (37°C, pH 7.5) [Yin 2013]; 0.942 mM for cyclo-L-Trp-L-Ala (pH 7.5, 37°C) [Yin 2013]; 0.942 mM for cyclo-L-Trp-L-Ala (37°C, pH 7.5) [Yin 2013]; 1.3 mM for cyclo-L-Trp-Gly (pH 7.5, 37°C) [Yin 2013]; 1.3 mM for cyclo-L-Trp-Gly (37°C, pH 7.5) [Yin 2013]; 1.318 mM for cyclo-D-Trp-D-Ala (pH 7.5, 37°C) [Yin 2013]; 1.318 mM for cyclo-D-Trp-D-Ala (37°C, pH 7.5) [Yin 2013]; 1.318 mM for cyclo-D-Trp-L-Ala (37°C, pH 7.5) [Yin 2013]; 2.906 mM for cyclo-D-Trp-L-Pro (pH 7.5, 37°C) [Yin 2013]; 2.906 mM for cyclo-D-Trp-L-Pro (37°C, pH 7.5) [Yin 2013]
kcat in Aspergillus versicolor: 0.003 s-1 for cyclo-D-Trp-L-Ala (pH 7.5, 37°C) [Yin 2013]; 0.003 s-1 for cyclo-D-Trp-L-Ala (37°C, pH 7.5) [Yin 2013]; 0.004 s-1 for cyclo-L-Trp-L-Phe (pH 7.5, 37°C) [Yin 2013]; 0.004 s-1 for cyclo-L-Trp-L-Phe (37°C, pH 7.5) [Yin 2013]; 0.006 s-1 for cyclo-L-Trp-L-Tyr (pH 7.5, 37°C) [Yin 2013]; 0.006 s-1 for cyclo-L-Trp-L-Tyr (37°C, pH 7.5) [Yin 2013]; 0.011 s-1 for cyclo-D-Trp-D-Ala (pH 7.5, 37°C) [Yin 2013]; 0.011 s-1 for cyclo-D-Trp-D-Ala (37°C, pH 7.5) [Yin 2013]; 0.013 s-1 for cyclo-L-Trp-D-Ala (pH 7.5, 37°C) [Yin 2013]; 0.013 s-1 for cyclo-L-Trp-D-Ala (37°C, pH 7.5) [Yin 2013]; 0.014 s-1 for cyclo-L-Trp-L-Leu (pH 7.5, 37°C) [Yin 2013]; 0.014 s-1 for cyclo-L-Trp-L-Leu (37°C, pH 7.5) [Yin 2013]; 0.027 s-1 for cyclo-D-Trp-L-Pro (pH 7.5, 37°C) [Yin 2013]; 0.027 s-1 for cyclo-D-Trp-L-Pro (37°C, pH 7.5) [Yin 2013]; 0.032 s-1 for cyclo-L-Trp-Gly (pH 7.5, 37°C) [Yin 2013]; 0.032 s-1 for cyclo-L-Trp-Gly (37°C, pH 7.5) [Yin 2013]; 0.035 s-1 for cyclo-L-Trp-L-Ala (pH 7.5, 37°C) [Yin 2013]; 0.035 s-1 for cyclo-L-Trp-L-Ala (37°C, pH 7.5) [Yin 2013]; 0.095 s-1 for cyclo-D-Trp-D-Pro (pH 7.5, 37°C) [Yin 2013]; 0.095 s-1 for cyclo-D-Trp-D-Pro (37°C, pH 7.5) [Yin 2013]; 0.15 s-1 for cyclo-L-Trp-D-Pro (pH 7.5, 37°C) [Yin 2013]; 0.15 s-1 for cyclo-L-Trp-D-Pro (37°C, pH 7.5) [Yin 2013]; 0.276 s-1 for brevianamide F (pH 7.5, 37°C) [Yin 2013]; 0.276 s-1 for brevianamide F (37°C, pH 7.5) [Yin 2013]; 0.489 s-1 for dimethylallyl diphosphate (37°C, pH 7.5) [Yin 2013]; 0.49 s-1 for dimethylallyl diphosphate (pH 7.5, 37°C) [Yin 2013]
kcat/KM in Aspergillus versicolor: 0.009 mM-1 s-1 for cyclo-D-Trp-L-Pro (pH 7.5, 37°C) [Yin 2013]; 0.009 mM-1 s-1 for cyclo-D-Trp-D-Ala (pH 7.5, 37°C) [Yin 2013]; 0.009 mM-1 s-1 for cyclo-D-Trp-L-Pro (37°C, pH 7.5) [Yin 2013]; 0.009 mM-1 s-1 for cyclo-D-Trp-D-Ala (37°C, pH 7.5) [Yin 2013]; 0.017 mM-1 s-1 for cyclo-L-Trp-D-Ala (pH 7.5, 37°C) [Yin 2013]; 0.017 mM-1 s-1 for cyclo-L-Trp-D-Ala (37°C, pH 7.5) [Yin 2013]; 0.021 mM-1 s-1 for cyclo-D-Trp-L-Ala (pH 7.5, 37°C) [Yin 2013]; 0.021 mM-1 s-1 for cyclo-D-Trp-L-Ala (37°C, pH 7.5) [Yin 2013]; 0.025 mM-1 s-1 for cyclo-L-Trp-Gly (pH 7.5, 37°C) [Yin 2013]; 0.025 mM-1 s-1 for cyclo-L-Trp-Gly (37°C, pH 7.5) [Yin 2013]; 0.027 mM-1 s-1 for cyclo-L-Trp-L-Tyr (pH 7.5, 37°C) [Yin 2013]; 0.027 mM-1 s-1 for cyclo-L-Trp-L-Tyr (37°C, pH 7.5) [Yin 2013]; 0.037 mM-1 s-1 for cyclo-L-Trp-L-Ala (pH 7.5, 37°C) [Yin 2013]; 0.037 mM-1 s-1 for cyclo-L-Trp-L-Ala (37°C, pH 7.5) [Yin 2013]; 0.04 mM-1 s-1 for cyclo-L-Trp-L-Phe (pH 7.5, 37°C) [Yin 2013]; 0.04 mM-1 s-1 for cyclo-L-Trp-L-Phe (37°C, pH 7.5) [Yin 2013]; 0.13 mM-1 s-1 for cyclo-D-Trp-D-Pro (pH 7.5, 37°C) [Yin 2013]; 0.13 mM-1 s-1 for cyclo-D-Trp-D-Pro (37°C, pH 7.5) [Yin 2013]; 0.134 mM-1 s-1 for cyclo-L-Trp-L-Leu (pH 7.5, 37°C) [Yin 2013]; 0.134 mM-1 s-1 for cyclo-L-Trp-L-Leu (37°C, pH 7.5) [Yin 2013]; 1.8 mM-1 s-1 for cyclo-L-Trp-D-Pro (pH 7.5, 37°C) [Yin 2013]; 1.83 mM-1 s-1 for cyclo-L-Trp-D-Pro (37°C, pH 7.5) [Yin 2013]; 4.99 mM-1 s-1 for dimethylallyl diphosphate (pH 7.5, 37°C) [Yin 2013]; 4.99 mM-1 s-1 for dimethylallyl diphosphate (37°C, pH 7.5) [Yin 2013]; 8.6 mM-1 s-1 for brevianamide F (pH 7.5, 37°C) [Yin 2013]; 8.64 mM-1 s-1 for brevianamide F (37°C, pH 7.5) [Yin 2013]
Subunits in Aspergillus versicolor: x * 45000, SDS-PAGE [Yin 2013]
Molecular weight in Aspergillus versicolor: 45000 Da (x * 45000, SDS-PAGE) [Yin 2013]
Cloning in Aspergillus versicolor: overexpression in Escherichia coli [Yin 2013]
Natural substrates and products in Aspergillus terreus: dimethylallyl diphosphate + cyclo-L-Trp-L-Trp -> diphosphate + 7-(3-methylbut-2-enyl)-cyclo-L-Trp-L-Trp (attachment of the prenyl moiety to C-7 of the indole ring) [Wunsch 2015]; for some substrates, reversely C3- or N1-prenylated derivatives are identified as minor products [Wunsch 2015]
Substrates and products in Aspergillus terreus: dimethylallyl diphosphate + (R)-benzodiazepinedione -> diphosphate + ? (low activity, (R)-benzodiazepinedione consists of a tryptophanyl and an anthranilyl moiety) [Wunsch 2015]; dimethylallyl diphosphate + (S)-benzodiazepinedione -> diphosphate + ? (best substrate, (S)-benzodiazepinedione consists of a tryptophanyl and an anthranilyl moiety) [Wunsch 2015]; dimethylallyl diphosphate + benzodiazepinedione -> diphosphate + ? (best substrate, active only with benzodiazepinedione consisting of a D-tryptophanyl and an anthranilyl moiety, poor activity with the L-Tryp isomer) [Wunsch 2015]; dimethylallyl diphosphate + cyclo-D-Trp-D-Pro -> diphosphate + 7-(3-methylbut-2-enyl)-cyclo-D-Trp-D-Pro [Wunsch 2015]; dimethylallyl diphosphate + cyclo-D-Trp-D-Pro -> diphosphate + 7-(3-methylbut-2-enyl)-cyclo-D-Trp-D-Pro (low activity) [Wunsch 2015]; dimethylallyl diphosphate + cyclo-D-Trp-L-Ala -> diphosphate + 7-(3-methylbut-2-enyl)-cyclo-D-Trp-L-Ala [Wunsch 2015]; dimethylallyl diphosphate + cyclo-D-Trp-L-Pro -> diphosphate + 7-(3-methylbut-2-enyl)-cyclo-D-Trp-L-Pro (low activity) [Wunsch 2015]; dimethylallyl diphosphate + cyclo-D-Trp-L-Trp -> diphosphate + 7-(3-methylbut-2-enyl)-cyclo-D-Trp-L-Trp (low activity) [Wunsch 2015]; dimethylallyl diphosphate + cyclo-L-Trp-D-Ala -> diphosphate + 7-(3-methylbut-2-enyl)-cyclo-L-Trp-D-Ala (low activity) [Wunsch 2015]; dimethylallyl diphosphate + cyclo-L-Trp-D-Pro -> diphosphate + 7-(3-methylbut-2-enyl)-cyclo-L-Trp-D-Pro [Wunsch 2015]; dimethylallyl diphosphate + cyclo-L-Trp-Gly -> diphosphate + 7-(3-methylbut-2-enyl)-cyclo-L-Trp-Gly [Wunsch 2015]; dimethylallyl diphosphate + cyclo-L-Trp-L-Ala -> diphosphate + 7-(3-methylbut-2-enyl)-cyclo-L-Trp-L-Ala [Wunsch 2015]; dimethylallyl diphosphate + cyclo-L-Trp-L-Leu -> diphosphate + 7-(3-methylbut-2-enyl)-cyclo-L-Trp-L-Leu [Wunsch 2015]; dimethylallyl diphosphate + cyclo-L-Trp-L-Pro -> diphosphate + 7-(3-methylbut-2-enyl)-cyclo-L-Trp-L-Pro [Wunsch 2015]; dimethylallyl diphosphate + cyclo-L-Trp-L-Trp -> diphosphate + 7-(3-methylbut-2-enyl)-cyclo-L-Trp-L-Trp [Wunsch 2015]; dimethylallyl diphosphate + cyclo-L-Trp-L-Trp -> diphosphate + 7-(3-methylbut-2-enyl)-cyclo-L-Trp-L-Trp (higher activity) [Wunsch 2015]; dimethylallyl diphosphate + cyclo-L-Trp-L-Tyr -> diphosphate + 7-(3-methylbut-2-enyl)-cyclo-L-Trp-L-Tyr [Wunsch 2015]; dimethylallyl diphosphate + cyclo-L-Trp-L-Tyr -> diphosphate + 7-(3-methylbut-2-enyl)-cyclo-L-Trp-L-Tyr (higher activity) [Wunsch 2015]
Substrates and products in Aspergillus terreus: dimethylallyl diphosphate + cyclo-L-Tyr-L-Tyr -> diphosphate + 4-O-(3-methylbut-2-enyl)-cyclo-L-Tyr-L-Tyr [Wunsch 2015]; dimethylallyl diphosphate + cyclo-LTrp-L-Phe -> diphosphate + 7-(3-methylbut-2-enyl)-cyclo-L-Trp-L-Phe [Wunsch 2015]; dimethylallyl diphosphate + L-tryptophan -> diphosphate + 7-(3-methylbut-2-enyl)-L-tryptophan (reaction of 7-DMATS, EC 2.5.1.80, low activity) [Wunsch 2015]; the enzyme uses cyclic dipeptides containing L-Trp and attaches the prenyl moiety to C-7 of the indole ring, no activity with cyclo-L-Trp-L-Pro, cyclo-L-Trp-D-Pro, cyclo-D-Trp-L-Pro, cyclo-D-Trp-D-Pro, and cyclo-L-Trp-Gly [Wunsch 2015]; the enzyme uses cyclic dipeptides containing L-Trp and attaches the prenyl moiety to C-7 of the indole ring. It also accepts cyclo-L-Tyr-L-Tyr as substrate and catalyzes an O-prenylation at the tyrosyl residue of the dipeptide cyclo-L-Trp-L-Tyr. Substrate specificity, overview. Cyclo-L-Tyr-L-Ser, cyclo-L-Tyr-L-Pro, cyclo-L-Tyr-Gly, and L-tyrosine are poor substrates. CdpC7PT shows a high affinity to its prenyl donor dimethylallyl diphosphate [Wunsch 2015]
Metals and ions in Aspergillus terreus: Ca2+ (activates 58% at 5 mM) [Wunsch 2015]; Mg2+ (activates 20% at 5 mM) [Wunsch 2015]; Mn2+ (activates 31% at 5 mM) [Wunsch 2015]; no significant effect by 5 mM EDTA. The enzyme reaction of CdpC7PT is independent of metal ions, but can be enhanced by Ca2+, Mn2+, and Mg2+ [Wunsch 2015]
KM in Aspergillus terreus: Michaelis-Menten kinetics, for the tryptophan-containing cyclic dipeptides, KM values between 0.239 and 0.747 mM and turnover numbers in the range of 0.009-0.049/s are determined [Wunsch 2015]; 0.0785 mM for dimethylallyl diphosphate (pH 7.5, 37°C) [Wunsch 2015]; 0.204 mM for (S)-benzodiazepinedione (pH 7.5, 37°C) [Wunsch 2015]; 1.411 mM for cyclo-L-Tyr-L-Tyr (pH 7.5, 37°C) [Wunsch 2015]
kcat in Aspergillus terreus: 0.012 s-1 for cyclo-L-Tyr-L-Tyr (pH 7.5, 37°C) [Wunsch 2015]; 0.067 s-1 for dimethylallyl diphosphate (pH 7.5, 37°C) [Wunsch 2015]; 0.125 s-1 for (S)-benzodiazepinedione (pH 7.5, 37°C) [Wunsch 2015]
Function in Aspergillus terreus: evolution (the enzyme belongs to the DMATS superfamily) [Wunsch 2015]
Source tissue in Aspergillus terreus: mycelium [Wunsch 2015]
Molecular weight in Aspergillus terreus: 62000 Da (recombinant His6-tagged enzyme, gel filtration) [Wunsch 2015]
pH optimum in Aspergillus terreus: 7.5 (assay at) [Wunsch 2015]
Temperature optimum in Aspergillus terreus: 37 °C (assay at) [Wunsch 2015]
Cloning in Aspergillus terreus: gene ATEG_04218 or cdpC7PT, cloning from genomic DNA, DNA and amino acid sequence determination and analysis, recombinant expression of His6-tagged enzyme in Escherichia coli strain M15 [Wunsch 2015]
Purification in Aspergillus terreus: recombinant His6-tagged enzyme from Escherichia coli strain M15 by nickel affinity chromatography [Wunsch 2015]
Application in Aspergillus terreus: synthesis (regularly C7-prenylated cyclic dipeptides are successfully obtained by using the member of the DMATS family, CdpC7PT from Aspergillus terreus) [Wunsch 2015]
Natural substrates and products in Aspergillus sp.: dimethylallyl diphosphate + brevianamide F -> diphosphate + deoxybrevianamide E (the enzyme is involved in the alkaloid biosynthetic pathway) [Ding 2010]
Substrates and products in Aspergillus sp.: dimethylallyl diphosphate + brevianamide F -> diphosphate + deoxybrevianamide E (the enzyme is specific for brevianamide F i.e. (3S,8aS)-3-(1H-indol-3-ylmethyl)hexahydropyrrolo[1,2-a]pyrazine-1,4-dione; product: deoxybrevianamide E i.e. (3S,8aS)-3-[[2-(2-methylbut-3-en-2-yl)-1H-indol-3-yl]methyl]-octahydropyrrolo[1,2-a]piperazine-1,4-dione) [Ding 2010]
Metals and ions in Aspergillus sp.: Ca2+ (enzyme activity is independent of divalent cation, although addition of 5 mM Mg2+, Ca2+ or Mn2+ slightly enhances catalysis (about 100-120%)) [Ding 2010]; Mg2+ (enzyme activity is independent of divalent cation, although addition of 5 mM Mg2+, Ca2+ or Mn2+ slightly enhances catalysis (about 100-120%)) [Ding 2010]; Mn2+ (enzyme activity is independent of divalent cation, although addition of 5 mM Mg2+, Ca2+ or Mn2+ slightly enhances catalysis (about 100-120%)) [Ding 2010]
Inhibitors (-) in Aspergillus sp.: Cu2+ (5 mM, about 90% loss of activity) [Ding 2010]; Fe2+ (5 mM, about 65% loss of activity) [Ding 2010]; Sn2+ (5 mM, about 90% loss of activity) [Ding 2010]; Zn2+ (5 mM, about 90% loss of activity) [Ding 2010]
KM in Aspergillus sp.: 0.00131 mM for dimethylallyl diphosphate (pH 7.5, 22°C) [Ding 2010]; 0.00433 mM for brevianamide F (pH 7.5, 22°C) [Ding 2010]
kcat in Aspergillus sp.: 0.32 s-1 for brevianamide F (pH 7.5, 22°C) [Ding 2010]; 0.42 s-1 for dimethylallyl diphosphate (pH 7.5, 22°C) [Ding 2010]
kcat/KM in Aspergillus sp.: 73 mM-1 s-1 for brevianamide F (pH 7.5, 22°C) [Ding 2010]; 320 mM-1 s-1 for dimethylallyl diphosphate (pH 7.5, 22°C) [Ding 2010]
Variants in Aspergillus sp.: E108D (mutant loses at least 92% of its activity) [Ding 2010]; E108G (mutant loses at least 92% of its activity) [Ding 2010]; R122G (mutant with less than 2% catalytic activity) [Ding 2010]; R122H (mutant with less than 2% catalytic activity) [Ding 2010]; W424G (mutant loses more than 98% of its activity) [Ding 2010]; W424Y (mutant retains about 25% of its activity) [Ding 2010]
Subunits in Aspergillus sp.: x * 53600, calculated from sequence [Ding 2010]
Molecular weight in Aspergillus sp.: 53600 Da (x * 53600, calculated from sequence) [Ding 2010]; 292000 Da (gel filtration) [Ding 2010]
pH optimum in Aspergillus sp.: 6-9 [Ding 2010]
pH range in Aspergillus sp.: 5-10 (pH 5.0: about 50% of maximal activity, pH 10.0: about 70% of maximal activity) [Ding 2010]
Temperature optimum in Aspergillus sp.: 20-40 °C [Ding 2010]
Temperature range in Aspergillus sp.: 20-50 °C (20-40: maximal activity, 50°C: about 30% of maximal activity) [Ding 2010]
Natural substrates and products in Aspergillus sp. MF297-2: dimethylallyl diphosphate + brevianamide F -> diphosphate + deoxybrevianamide E [Yang 2020]
Substrates and products in Aspergillus sp. MF297-2: dimethylallyl diphosphate + brevianamide F -> diphosphate + deoxybrevianamide E (i.e. cyclo-L-Trp-L-Pro, conversion yield of 66%) [Yang 2020]; dimethylallyl diphosphate + cyclo-D-Trp-D-Ala -> ? (conversion yield of 1%) [Yang 2020]; dimethylallyl diphosphate + cyclo-D-Trp-D-Ala -> ? (conversion yield of less than 3%) [Yang 2020]; dimethylallyl diphosphate + cyclo-D-Trp-D-Pro -> ? (conversion yield of 6%) [Yang 2020]; dimethylallyl diphosphate + cyclo-D-Trp-L-Ala -> ? (conversion yield of 17%) [Yang 2020]; dimethylallyl diphosphate + cyclo-D-Trp-L-Pro -> ? (conversion yield of 18%) [Yang 2020]; dimethylallyl diphosphate + cyclo-L-Trp-D-Ala -> ? (conversion yield of 5%) [Yang 2020]; dimethylallyl diphosphate + cyclo-L-Trp-D-Pro -> ? (conversion yield of 61%) [Yang 2020]; dimethylallyl diphosphate + cyclo-L-Trp-Gly -> ? (conversion yield of 6%) [Yang 2020]; dimethylallyl diphosphate + cyclo-L-Trp-L-Ala -> ? (conversion yield of 11%) [Yang 2020]; dimethylallyl diphosphate + cyclo-L-Trp-L-His -> ? (conversion yield of less than 3%) [Yang 2020]; dimethylallyl diphosphate + cyclo-L-Trp-L-Phe -> ? (conversion yield of less than 3%) [Yang 2020]; dimethylallyl diphosphate + cyclo-L-Trp-L-Trp -> ? (conversion yield of less than 3%) [Yang 2020]; dimethylallyl diphosphate + cyclo-L-Trp-L-Tyr -> ? (conversion yield of less than 3%) [Yang 2020]; the enzyme shows no activity with L-Trp, cyclo-L-Trp-L-Trp, cyclo-L-Phe-L-Pro and cyclo-L-Trp-L-Tyr [Yang 2020]
Function in Aspergillus sp. MF297-2: metabolism (the enzyme is involved in the biosynthesis of notoamides) [Yang 2020]
Subunits in Aspergillus sp. MF297-2: x * 53000, SDS-PAGE [Yang 2020]
Cloning in Aspergillus sp. MF297-2: expressed in Escherichia coli BL21(DE3) cells [Yang 2020]
Purification in Aspergillus sp. MF297-2: Ni-NTA agarose column chromatography [Yang 2020]
Natural substrates and products in Aspergillus oryzae: dimethylallyl diphosphate + cyclo-L-Trp-Xaa -> diphosphate + 7-(3-methylbut-2-enyl)-cyclo-L-Trp-Xaa [Wunsch 2015]
Substrates and products in Aspergillus oryzae: the enzyme uses cyclic dipeptides containing L-Trp and attaches the prenyl moiety to C-7 of the indole ring. The enzyme showsma relatively narrow substrate specificity [Wunsch 2015]
Function in Aspergillus oryzae: evolution (the enzyme belongs to the DMATS superfamily) [Wunsch 2015]
Source tissue in Aspergillus oryzae: mycelium [Wunsch 2015]
Natural substrates and products in Aspergillus versicolor NRRL 573 / Aspergillus versicolor NRRL573: dimethylallyl diphosphate + brevianamide F -> diphosphate + deoxybrevianamide E [Yin 2013]
Substrates and products in Aspergillus versicolor NRRL 573 / Aspergillus versicolor NRRL573: dimethylallyl diphosphate + brevianamide F -> diphosphate + deoxybrevianamide E (the enzyme accepts a broad range of tryptophan-containing cyclic dipeptides, no activity with farnesyl diphosphate and geranyl diphosphate) [Yin 2013]; dimethylallyl diphosphate + brevianamide F -> diphosphate + deoxybrevianamide E (i.e. cyclo-L-Trp-L-Pro) [Yin 2013]; dimethylallyl diphosphate + cyclo-D-Trp-D-Ala -> diphosphate + [Yin 2013]; enzyme shows high flexibility towards its aromatic substrates and accepts all of the 14 tested tryptophan-containing cyclic dipeptides. The enzyme catalyzes the highly regiospecific reverse prenylation at C2 of the indole nucleus [Yin 2013]
Natural substrates and products in Aspergillus terreus DSM 1958: for some substrates, reversely C3- or N1-prenylated derivatives are identified as minor products [Wunsch 2015]
Substrates and products in Aspergillus terreus DSM 1958: dimethylallyl diphosphate + cyclo-L-Trp-L-Trp -> diphosphate + 7-(3-methylbut-2-enyl)-cyclo-L-Trp-L-Trp [Wunsch 2015]; dimethylallyl diphosphate + L-tryptophan -> diphosphate + 7-(3-methylbut-2-enyl)-L-tryptophan (reaction of 7-DMATS, EC 2.5.1.80, low activity) [Wunsch 2015]; the enzyme uses cyclic dipeptides containing L-Trp and attaches the prenyl moiety to C-7 of the indole ring, no activity with cyclo-L-Trp-L-Pro, cyclo-L-Trp-D-Pro, cyclo-D-Trp-L-Pro, cyclo-D-Trp-D-Pro, and cyclo-L-Trp-Gly [Wunsch 2015]; the enzyme uses cyclic dipeptides containing L-Trp and attaches the prenyl moiety to C-7 of the indole ring. It also accepts cyclo-L-Tyr-L-Tyr as substrate and catalyzes an O-prenylation at the tyrosyl residue of the dipeptide cyclo-L-Trp-L-Tyr. Substrate specificity, overview. Cyclo-L-Tyr-L-Ser, cyclo-L-Tyr-L-Pro, cyclo-L-Tyr-Gly, and L-tyrosine are poor substrates. CdpC7PT shows a high affinity to its prenyl donor dimethylallyl diphosphate [Wunsch 2015]

Enzyme: EC 2.5.1.109: brevianamide F prenyltransferase (deoxybrevianamide E-forming).
Class: Transferases > Transferring alkyl or aryl groups, other than methyl groups > Transferring alkyl or aryl groups, other than methyl groups (only sub-subclass identified to date)
Synonyms: BrePT, brevianamide F reverse prenyltransferase, deoxybrevianamide E synthase, NotF
MetaCyc pathways: stephacidin A biosynthesis
Protein in Aspergillus versicolor: brePT (I4AY86) [Yin 2013]
Names used in Aspergillus versicolor: BrePT [Yin 2013]; brevianamide F reverse prenyltransferase [Yin 2013]
Protein in Aspergillus terreus: Q0CQ16 (gene ATEG_04218 or cdpC7PT) [Wunsch 2015]
Names used in Aspergillus terreus: CdpC7PT [Wunsch 2015]; cyclic dipeptide C7-prenyltransferase [Wunsch 2015]
Protein in Aspergillus sp.: notF (E0Y3X1) [Ding 2010]
Names used in Aspergillus sp.: brevianamide F reverse prenyltransferase [Ding 2010]; deoxybrevianamide E synthase [Ding 2010]; NotF [Ding 2010]
Protein in Aspergillus sp. MF297-2: notF (E0Y3X1) [Yang 2020]
Names used in Aspergillus sp. MF297-2: NotF [Yang 2020]
Protein in Aspergillus oryzae: gene cdpC7PT [Wunsch 2015]
Names used in Aspergillus oryzae: CdpC7PT [Wunsch 2015]; cyclic dipeptide C7-prenyltransferase [Wunsch 2015]
Protein in Aspergillus versicolor NRRL 573 / Aspergillus versicolor NRRL573: brePT (I4AY86) [Yin 2013]
Protein in Aspergillus terreus DSM 1958: Q0CQ16 (gene ATEG_04218 or cdpC7PT) [Wunsch 2015]

References:
[Yin 2013] Yin, S.; Yu, X.; Wang, Q.; Liu, X.Q.; Li, S.M. Identification of a brevianamide F reverse prenyltransferase BrePT from Aspergillus versicolor with a broad substrate specificity towards tryptophan-containing cyclic dipeptides (2013), Appl. Microbiol. Biotechnol., 97, 1649-1660.
[Ding 2010] Ding, Y.; de Wet, J.R.; Cavalcoli, J.; Li, S.; Greshock, T.J.; Miller, K.A.; Finefield, J.M.; Sunderhaus, J.D.; McAfoos, T.J.; Tsukamoto, S.; Williams, R.M.; Sherman, D.H. Genome-based characterization of two prenylation steps in the assembly of the stephacidin and notoamide anticancer agents in a marine-derived Aspergillus sp. (2010), J. Am. Chem. Soc., 132, 12733-12740.
[Wunsch 2015] Wunsch, C.; Zou, H.X.; Linne, U.; Li, S.M. C7-prenylation of tryptophanyl and O-prenylation of tyrosyl residues in dipeptides by an Aspergillus terreus prenyltransferase (2015), Appl. Microbiol. Biotechnol., 99, 1719-1730.
[Yang 2020] Yang, K.; Li, S.M.; Liu, X.; Fan, A. Reinvestigation of the substrate specificity of a reverse prenyltransferase NotF from Aspergillus sp. MF297-2 (2020), Arch. Microbiol., 202, 1419-1424 .